Pathway figure: Mechanism by which TPAE attenuates H/R induced cardiomyocyte apoptosis by regulating NO production via activating the PI3K/Akt signaling pathway
Paper: Trichosanthis Pericarpium Aqueous Extract Protects H9c2 Cardiomyocytes from Hypoxia/Reoxygenation Injury by Regulating PI3K/Akt/NO Pathway. Donghai Chu, et al. Molecules. 2018 Oct;23(10):2409. PMC6222483, Figure 6

Caption: Schematic diagram of the mechanism by which TPAE attenuates H/R induced cardiomyocyte apoptosis by regulating NO production via activating the PI3K/Akt signaling pathway.
